ECM Regulators
Organism: Homo sapiens
Source: Matrisome, subclass

Members (636):
A0A024R5G9, A0AVL1, A2A299, A2A2A0, A2A2L3, A2A2N0, A2A343, A2M, A2ML1, A6ND33, A6NIB9, A6PVI2, A6PVK5, A8MXE0, ADAM10, ADAM11, ADAM12, ADAM15, ADAM17, ADAM18, ADAM19, ADAM2, ADAM20, ADAM21, ADAM22, ADAM23, ADAM28, ADAM29, ADAM30, ADAM32, ADAM33, ADAM7, ADAM8, ADAM9, ADAMDEC1, ADAMTS1, ADAMTS10, ADAMTS12, ADAMTS13, ADAMTS14, ADAMTS15, ADAMTS16, ADAMTS17, ADAMTS18, ADAMTS19, ADAMTS2, ADAMTS20, ADAMTS3, ADAMTS4, ADAMTS5
ADAMTS6, ADAMTS7, ADAMTS8, ADAMTS9, ADAMTSL1, ADAMTSL2, ADAMTSL3, ADAMTSL4, ADAMTSL5, AGT, AMBP, ASTL, B1AMG8, B1AMP9, B1AQ55, B1B0D4, B4DDY3, B4DEX3, B4DFW2, B4DGA7, B4DIT7, B4DJK3, B4DKD2, B4DMZ6, B4DN26, B4DNJ1, B4DNP3, B4DNU8, B4DWY7, B5MC71, B5MCB9, B5MCP1, B7Z8Q5, B7ZBK1, B7ZKJ8, B7ZKR5, B8ZZT6, B9A025, BMP1, C17orf58, C9J0E4, C9J1C7, C9J2H1, C9J2X5, C9J313, C9J5M1, C9J6F9, C9J6H5, C9J700, C9J7N5
C9J9B4, C9JA68, C9JB49, C9JB51, C9JBF5, C9JCP0, C9JDY5, C9JFJ1, C9JH19, C9JIG4, C9JIX5, C9JK28, C9JL93, C9JLM5, C9JLU5, C9JM00, C9JMA2, C9JMH6, C9JN43, C9JN98, C9JPM3, C9JPV4, C9JQU8, C9JRK1, C9JRK5, C9JSD1, C9JSI7, C9JSL4, C9JTJ8, C9JU11, C9JU18, C9JU75, C9JV37, C9JVA8, C9JWE1, C9JWI2, C9JX45, C9JXZ0, C9JZ65, C9JZJ9, C9K016, C9K031, CD109, CELA1, CELA2A, CELA2B, CELA3A, CELA3B, CPAMD8, CPN2
CST1, CST11, CST2, CST3, CST4, CST5, CST6, CST7, CST8, CST9, CST9L, CSTA, CSTB, CSTL1, CTSA, CTSB, CTSC, CTSD, CTSE, CTSF, CTSG, CTSH, CTSK, CTSL, CTSO, CTSS, CTSV, CTSW, CTSZ, D6R9M2, D6RAK5, D6RAQ1, D6RBI6, D6RBU0, D6RCE0, D6REP6, D6REX0, D6RHG4, D6RHU0, D6RIU9, E2QRI1, E3W988, E5RFE2, E5RFY0, E5RG55, E5RGA1, E5RGK7, E5RGY1, E5RH22, E5RHG4
E5RHH3, E5RI22, E5RI60, E5RIP0, E5RIS2, E5RJA7, E5RJE6, E5RJL2, E5RJQ1, E5RJY7, E5RK05, E5RK87, E5RK96, E7END4, E7ENX0, E7EPI9, E7EPJ9, E7EPX8, E7EQ64, E7ER82, E7ERB5, E7ERI1, E7ESF4, E7ET33, E7ET40, E7ETU9, E7EV88, E7EWD3, E9PCB3, E9PD25, E9PDK7, E9PED7, E9PF78, E9PG70, E9PGN7, E9PH36, E9PHZ5, E9PI06, E9PI30, E9PIG2, E9PIS1, E9PIT3, E9PIY7, E9PJB3, E9PJH8, E9PJL8, E9PK86, E9PK97, E9PKH2, E9PKQ7
E9PKT6, E9PKX0, E9PKX2, E9PL32, E9PL87, E9PLA6, E9PLS5, E9PLY3, E9PM97, E9PMI5, E9PMN5, E9PN60, E9PN84, E9PNL5, E9PNX1, E9PPQ3, E9PPV6, E9PQ34, E9PQ70, E9PR00, E9PR70, E9PRS3, E9PS14, E9PS78, E9PSG5, EGLN1, EGLN2, EGLN3, ELANE, F10, F12, F13A1, F13B, F2, F5GWR3, F5GWT8, F5GXP1, F5GXY0, F5GYG7, F5GYW9, F5GYX7, F5GZA7, F5H145, F5H1E8, F5H209, F5H890, F5H8B0, F7, F8VP90, F8VR39
F8W1C3, F8W1G2, F8W787, F8W7D1, F8W7L3, F8W876, F8WAD8, F8WAS2, F8WBM7, F8WC54, F8WCU8, F8WD96, F8WDH9, F8WE70, F8WEP3, F8WEW3, F9, FAM20A, FAM20B, FAM20C, G3V1X8, G3V264, G3V265, G3V2B9, G3V2M1, G3V2W1, G3V350, G3V387, G3V3A0, G3V3F5, G3V3M1, G3V3Y3, G3V482, G3V4B4, G3V4I7, G3V4V7, G3V544, G3V595, G3V5R8, G5E971, G5E9D8, H0Y2P2, H0Y3Q0, H0Y4W5, H0Y5H9, H0Y6I4, H0Y789, H0Y796, H0Y7G9, H0Y859
H0Y872, H0Y8D1, H0Y8Y0, H0YA69, H0YAE5, H0YAL3, H0YAP6, H0YAR1, H0YBG8, H0YBH9, H0YBQ8, H0YC66, H0YCA1, H0YCC3, H0YCY8, H0YD65, H0YDA2, H0YDR1, H0YDT2, H0YE42, H0YEP8, H0YFH1, H0YGG5, H0YH14, H0YHN3, H0YK32, H0YK87, H0YKI6, H0YKK2, H0YKZ1, H0YKZ4, H0YLC8, H0YLJ6, H0YLT9, H0YMH1, H0YMQ8, H0YMT6, H0YMW5, H0YN27, H0YNC5, H0YNM4, H3BMG1, H3BP48, H3BR02, H3BR66, H3BR79, H3BRA9, H3BS34, H3BS53, H3BT97
H3BTZ3, H3BUA6, H3BUV8, H3BV48, H3BV94, H7BXK7, H7BXT3, H7BY08, H7BYE3, H7BYS2, H7BZS9, H7C004, H7C0B8, H7C0L5, H7C0N0, H7C0Q9, H7C139, H7C153, H7C1M3, H7C248, H7C2A8, H7C2M6, H7C2S8, H7C2V1, H7C2W6, H7C3I4, H7C3I7, H7C5A6, H7C5I0, H7C5T9, H9KV48, HABP2, HMSD, HPSE, HPSE2, HRG, HTRA1, HTRA3, HTRA4, HYAL1, HYAL2, HYAL3, HYAL4, I3L107, I3L1U4, I3L2R7, I3L3Z3, I3L425, I3L4F9, I3L4N7
I3L4Z0, ITIH1, ITIH2, ITIH3, ITIH4, ITIH5, ITIH6, J3KNR5, J3KRB7, J3KRS4, J3QKX5, K7EIV7, K7EKA8, K7ELV0, K7EQL5, KAZALD1, KNG1, KY, LOX, LOXL1, LOXL2, LOXL3, LOXL4, LPA, M0QXH3, M0QXM8, M0QXR0, M0QY12, M0QY36, M0R035, M0R0Z6, M0R110, M0R1A3, M0R1L0, M0R1W4, M0R2X9, M0R350, M0R3G7, MASP1, MASP2, MEP1A, MEP1B, MMP1, MMP10, MMP11, MMP12, MMP13, MMP14, MMP15, MMP16
MMP17, MMP19, MMP2, MMP20, MMP21, MMP23B, MMP24, MMP25, MMP26, MMP27, MMP28, MMP3, MMP7, MMP8, MMP9, NGLY1, O75086, OGFOD1, OGFOD2, P3H1, P3H2, P3H3, P4HA1, P4HA2, P4HA3, P4HTM, PAMR1, PAPPA, PAPPA2, PCSK5, PCSK6, PI3, PLAT, PLAU, PLG, PLOD1, PLOD2, PLOD3, PRSS1, PRSS12, PRSS2, PRSS3, PZP, Q0VAI3, Q0VD77, Q2XQZ0, Q3MIM8, Q5H9A7, Q5H9B4, Q5H9B5
Q5JRP2, Q5JRU4, Q5JSG7, Q5JVE8, Q5JXB7, Q5JXB8, Q5JZH0, Q5K684, Q5QP40, Q5T8F0, Q5T985, Q5T987, Q5TEH5, Q5VTW1, Q6P2G0, Q9NQP5, Q9NV10, R4GMS2, S4R3G7, S4R3Y4, S4R471, SERPINA1, SERPINA10, SERPINA11, SERPINA12, SERPINA2, SERPINA3, SERPINA4, SERPINA5, SERPINA6, SERPINA7, SERPINA9, SERPINB1, SERPINB10, SERPINB11, SERPINB12, SERPINB13, SERPINB2, SERPINB3, SERPINB4, SERPINB5, SERPINB6, SERPINB7, SERPINB8, SERPINB9, SERPINC1, SERPIND1, SERPINE1, SERPINE2, SERPINE3
SERPINF1, SERPINF2, SERPING1, SERPINH1, SERPINI1, SERPINI2, SLPI, SPAM1, ST14, SULF1, SULF2, TGM1, TGM2, TGM3, TGM4, TGM5, TGM6, TGM7, TIMP1, TIMP2, TIMP3, TIMP4, TLL1, TLL2, TMPRSS15, U3KPS4, U3KQ41, U3KQE7, U3KQF1, U3KQU6, V9GY20, V9GYK5, X6R4H8, X6R5C5, X6R8A1, X6RH03